MNXR180153: UDP-N-acetylglucosamine pyrophosphorylase

Reaction: UTP (MNXM1101474) + N-acetyl-glucosamine-1-phosphate (MNXM587396) = UDP-N-acetyl-alpha-D-glucosamine (MNXM1104529) + diphosphate (MNXM11)
Not balanced or not checked.
Compounds:
- UTP (MNXM1101474; chebi:46398), C9H11N2O15P3, charge -4, SMILES O=C1C=CN([C@@H]2O[C@H](COP(=O)([O-])OP(=O)([O-])OP(=O)([O-])[O-])[C@@H](O)[C@H]2O)C(=O)N1
- N-acetyl-glucosamine-1-phosphate (MNXM587396; seedM:cpd29947)
- UDP-N-acetyl-alpha-D-glucosamine (MNXM1104529; chebi:57705), C17H25N3O17P2, charge -2, SMILES CC(=O)N[C@H]1[C@@H](OP(=O)([O-])OP(=O)([O-])OC[C@H]2O[C@@H](N3C=CC(=O)NC3=O)[C@H](O)[C@@H]2O)O[C@H](CO)[C@@H](O)[C@@H]1O
- diphosphate (MNXM11; chebi:33019), HO7P2, charge -3, SMILES [H]OP(=O)([O-])OP(=O)([O-])[O-]
EC numbers: 2.7.7.23 (UDP-N-acetylglucosamine diphosphorylase)

The same reaction in each source database:
- ModelSEED rxn32390 (UDP-N-acetylglucosamine pyrophosphorylase; rxn476_c): UTP + N-acetyl-glucosamine-1-phosphate = PPi + UDP-N-acetylglucosamine
